MNXR180848: triacylglycerol acylhydrolase (18:1(11Z)/18:1(11Z)/18:1(11Z))

Reaction: 1,2-Diacyl-sn-glycerol (1,2-di-(11Z)-octadecenoyl, 18:1(11Z)/18:1(11Z)) + octadecenoate = TG(18:1(11Z)/18:1(11Z)/18:1(11Z)) + H2O
Not balanced or not checked.
Compounds:
- 1,2-Diacyl-sn-glycerol (1,2-di-(11Z)-octadecenoyl, 18:1(11Z)/18:1(11Z)) (MNXM145577; biggM:12dgr18111Z18111Z)
- octadecenoate (MNXM65309; chebi:78049), CO2*, charge -1, SMILES [*]C(=O)[O-]
- TG(18:1(11Z)/18:1(11Z)/18:1(11Z)) (MNXM146241; chebi:171447), C57H104O6, charge 0, SMILES CCCCCC/C=C\CCCCCCCCCC(=O)OCC(COC(=O)CCCCCCCCC/C=C\CCCCCC)OC(=O)CCCCCCCCC/C=C\CCCCCC
- H2O (WATER; mnx:WATER), H2O, charge 0, SMILES [H]O[H]

The same reaction in each source database:
- ModelSEED rxn35113 (triacylglycerol acylhydrolase (18:1(11Z)/18:1(11Z)/18:1(11Z)); R_TAGAH18111Z18111Z18111Z): H2O + Triacylglycerol (18:1(11Z)/18:1(11Z)/18:1(11Z)) = H+ + octadecenoate + 1,2-Diacyl-sn-glycerol (1,2-di-(11Z)-octadecenoyl, 18:1(11Z)/18:1(11Z))
